Organism: Homo sapiens
Source: KEGG-PC, pathway

Members (24):
A8K7J7, AGL, B4DDQ8, ENPP1, G6PC2, GANC, GBA3, GBE1, GCK, GPI, GUSB, GYS2, MGAM, NUDT14, PGM2L1, PYGM, Q53Y25, Q5DT02, Q6NSB3, SI, TREH, UGDH, UGP2, UXS1

Category: Starch and sucrose metabolism